A KEGG ortholog group

Reactions catalysed
Glutaconyl-1-CoA <=> Crotonoyl-CoA + CO2 (R03028)
Carboxybiotinyl-[protein] + H+ <=> Biotinyl-[protein] + CO2 (R09509)
Oxaloacetate + 2 Sodium cation <=> Pyruvate + CO2 + 2 Sodium cation (R12212)

Pathways
Benzoate degradation (map00362)
Pyruvate metabolism (map00620)
Butanoate metabolism (map00650)
Metabolic pathways (map01100)
Microbial metabolism in diverse environments (map01120)

Functional classification
KEGG Orthology (KO) > Brite Hierarchies > Protein families: signaling and cellular processes > Transporters
Enzymes > 7. Translocases > 7.2  Catalysing the translocation of inorganic cations > 7.2.4  Linked to decarboxylation > 7.2.4.1  this ortholog
Transporters > Other transporters > Primary active transporters

This ortholog is carboxybiotin decarboxylase.
KEGG ortholog K20509
Symbol: madB, oadB, gcdB, mmdB
EC: 7.2.4.1

Cross-references
COG: COG1883
TC: 3.B.1.1

References
Berg M et al. Sequence of a gene cluster from Malonomonas rubra encoding components of the malonate decarboxylase Na+ pump and evidence for their function. Eur J Biochem 245:103-15 (1997) PMID:9128730
Woehlke G et al. Sequence of the sodium ion pump oxaloacetate decarboxylase from Salmonella typhimurium. J Biol Chem 267:22798-803 (1992) PMID:1331067
Bott M et al. Methylmalonyl-CoA decarboxylase from Propionigenium modestum--cloning and sequencing of the structural genes and purification of the enzyme complex. Eur J Biochem 250:590-9 (1997) PMID:9428714
Braune A et al. The sodium ion translocating glutaconyl-CoA decarboxylase from Acidaminococcus fermentans: cloning and function of the genes forming a second operon. Mol Microbiol 31:473-87 (1999) doi:10.1046/j.1365-2958.1999.01189.x
